ModelSEED biochemistry: EC 3.1.6

47 reactions.

glycosulfatase (rxn22904): H2O + neocarratetraose 4-O-disulfate <=> Sulfate + H+ + neocarratetraose 4-O-sulfate. EC 3.1.6.-; MetaCyc RXN-12436
RXN-12439.c (rxn22907): H2O + 3,6-anhydro-alpha-D-galactopyranosyl-(1->3)-4-O-sulfo-D-galactose => Sulfate + H+ + neocarrabiose. EC 3.1.6.-; MetaCyc RXN-12439
aryl-sulfate sulfohydrolase (rxn00925): H2O + Arylsulfate => Sulfate + H+ + Phenol. EC 3.1.6.1; KEGG R01243; also called Phenol sulfate sulfohydrolase
Estrone 3-sulfate sulfohydrolase (rxn02798): H2O + Estrone 3-sulfate => Sulfate + H+ + Estrone. EC 3.1.6.1, 3.1.6.2; KEGG R03980; MetaCyc RXN-14263; Rhea 31055, 31056, 31057, 31058
Sulfatide sulfohydrolase (rxn06798): H2O + Sulfatide <=> Sulfate + H+ + Cerebroside. EC 3.1.6.1, 3.1.6.8; KEGG R04856, R06280; also called Cerebroside-3-sulfate 3-sulfohydrolase
N-acetyl-D-galactosamine 6-sulfate 6-sulfohydrolase (rxn07093): H2O => Sulfate. EC 3.1.6.1, 3.1.6.12, 3.1.6.13, 3.1.6.14, 3.1.6.18, 3.1.6.4, 3.1.6.8, 3.10.1.1; dG'0 -121.3 +/- 1.0 kcal/mol (Group contribution); also called L-iduronate-2-sulfate 2-sulfohydrolase; N-acetyl-D-galactosamine-4-sulfate 4-sulfohydrolase; N-acetyl-D-glucosamine-6-sulfate 6-sulfohydrolase; not balanced as written (MI:H:-2/O:3/S:1|CI:-2)
aryl-sulfate sulfohydrolase (rxn19203): H2O + Aryl-Sulfate <=> Sulfate + H+ + Aryl-Alcohol. EC 3.1.6.1; MetaCyc ARYLSULFAT-RXN; also called 4-methylumbelliferyl sulfatase; Aryl-sulphate sulphohydrolase; Arylsulfatase; Sulfatase
Arylsulfatase (rxn27718): H2O + Aryl-Sulfate <=> Sulfate + H+ + Aryl-Alcohol. EC 3.1.6.1; MetaCyc ARYLSULFAT-RXN; also called 4-methylumbelliferyl sulfatase; Aryl-sulphate sulphohydrolase; Sulfatase; aryl-sulfate sulfohydrolase; obsolete duplicate of rxn19203
unnamed reaction (rxn48514): H2O + Aryl-sulfates <=> Sulfate + H+ + Phenols. EC 3.1.6.1; MetaCyc ARYLSULFAT-RXN; Rhea 17261, 17262, 17263, 17264
3beta-Hydroxyandrost-5-en-17-one 3-sulfate sulfohydrolase (rxn02444): H2O + Dehydroepiandrosterone sulfate => Sulfate + H+ + DHA. EC 3.1.6.2; KEGG R03404; Rhea 19873, 19874, 19875, 19876
Cholesterol-sulfate sulfohydrolase (rxn14180): H2O + Cholesterol sulfate => Sulfate + H+ + Cholesterol. EC 3.1.6.2; KEGG R08941; also called Steryl-sulfate sulfohydrolase
Pregnenolone-sulfate sulfohydrolase (rxn14238): H2O + Pregnenolone sulfate => Sulfate + H+ + Pregnenolone. EC 3.1.6.2; KEGG R08942; also called Steryl-sulfate sulfohydrolase
3-beta-hydroxysteroid sulfate sulfatase (rxn27223): H2O + 3-beta-hydroxyandrost-5-en-17-one 3-sulfate => Sulfate + H+ + DHA. EC 3.1.6.2; MetaCyc STERYL-SULFATASE-RXN; also called arylsulfatase; arylsulfatase C; dehydroepiandrosterone sulfatase; dehydroepiandrosterone sulfate sulfatase
D-Glucose 6-sulfate sulfohydrolase (rxn00384): H2O + D-Glucose 6-sulfate => D-Glucose + Sulfate + H+. EC 3.1.6.3; KEGG R00534; MetaCyc GLYCOSULFATASE-RXN; Rhea 19145, 19146, 19147, 19148
D-Glucose 6-sulfate sulfohydrolase (rxn01170): H2O + D-Glucose 6-sulfate => Sulfate + H+ + beta-D-Glucose. EC 3.1.6.3; KEGG R00534; MetaCyc GLYCOSULFATASE-RXN; also called glucosulfatase; glycosulfatase; sugar-sulfate sulfohydrolase
D-Glucose 6-sulfate sulfohydrolase (rxn15050): H2O + D-Glucose 6-sulfate => Sulfate + H+ + alpha-D-Glucose. EC 3.1.6.3; KEGG R00534
chondroitin sulfatase (rxn17887): H2O + Chondroitin-GalNAc-6S <=> Sulfate + H+ + Chondroitin-N-acetyl-galactosamines. EC 3.1.6.4; MetaCyc 3.1.6.4-RXN; also called N-acetyl-D-galactosamine-6-sulfate 6-sulfohydrolase; N-acetylgalactosamine 6-sulfatase; N-acetylgalactosamine-6-sulfatase; N-acetylgalactosamine-6-sulfate sulfatase; not balanced as written (MI:C:-6/H:-6/O:-9/S:-1|CI:2)
chondroitin sulfatase (rxn17888): H2O + Chondroitin-GalNAc-6S <=> Sulfate + H+ + Chondroitin-N-acetyl-galactosamines. EC 3.1.6.4; MetaCyc 3.1.6.4-RXN; also called N-acetyl-D-galactosamine-6-sulfate 6-sulfohydrolase; N-acetylgalactosamine 6-sulfatase; N-acetylgalactosamine-6-sulfatase; N-acetylgalactosamine-6-sulfate sulfatase; not balanced as written (MI:C:-6/H:-6/O:-9/S:-1|CI:2); obsolete duplicate of rxn17887
chondroitin sulfatase (rxn21955): H2O + Keratan-Gal-6S <=> Sulfate + H+ + Keratan-galactose. EC 3.1.6.4; MetaCyc RXN-11568; also called N-acetyl-D-galactosamine-6-sulfate 6-sulfohydrolase; N-acetylgalactosamine 6-sulfatase; N-acetylgalactosamine-6-sulfatase; N-acetylgalactosamine-6-sulfate sulfatase
chondroitin sulfatase (rxn21956): H2O + Keratan-Gal-6S <=> Sulfate + H+ + Keratan-galactose. EC 3.1.6.4; MetaCyc RXN-11568; also called N-acetyl-D-galactosamine-6-sulfate 6-sulfohydrolase; N-acetylgalactosamine 6-sulfatase; N-acetylgalactosamine-6-sulfatase; N-acetylgalactosamine-6-sulfate sulfatase; obsolete duplicate of rxn21955
Choline sulfate sulfohydrolase (rxn00756): H2O + Choline sulfate <=> Sulfate + H+ + Choline. EC 3.1.6.6; KEGG R01028; MetaCyc CHOLINE-SULFATASE-RXN; BiGG CHOLSH; Rhea 20820, 20821, 20822, 20823; also called choline sulphatase; choline-sulfatase; choline-sulfate sulfohydrolase
cellulose-sulfate sulfohydrolase (rxn17889): CPD-13005 <=> Sulfate + CELLULOSE. EC 3.1.6.7; MetaCyc 3.1.6.7-RXN; also called cellulose-polysulfatase; not balanced as written (MI:H:4/O:-8/S:-3|CI:2)
unnamed reaction (rxn42875): 2 H2O + CPD-13005 <=> 2 Sulfate + 2 H+ + 6-O-sulfate-cellulose. EC 3.1.6.7; MetaCyc 3.1.6.7-RXN
cerebroside-3-sulfate 3-sulfohydrolase (rxn19286): H2O + Sulfatide <=> Sulfate + H+ + A-GALACTOSYLCERAMIDE. EC 3.1.6.8; MetaCyc CEREBROSIDE-SULFATASE-RXN; also called arylsulfatase A; cerebroside sulfate sulfatase; cerebroside-sulfatase
unnamed reaction (rxn45755): H2O + Sulfatide <=> Sulfate + H+ + Cerebrosides. EC 3.1.6.8; MetaCyc CEREBROSIDE-SULFATASE-RXN; not balanced as written (MI:C:-15/H:-29/R:1)
4-Deoxy-beta-D-gluc-4-enuronosyl-(1,3)-N-acetyl-D-galactosamine-4-sulfate 4-sulfohydrolase (rxn02511): H2O + 4-Deoxy-beta-D-gluc-4-enuronosyl-(1,3)-N-acetyl-D-galactosamine 4-sulfate => Sulfate + H+ + 4-Deoxy-beta-D-gluc-4-enuronosyl-(1,3)-N-acetyl-D-galactosamine. EC 3.1.6.9; KEGG R03517; MetaCyc CHONDRO-4-SULFATASE-RXN; Rhea 11444, 11445, 11446, 11447; also called 4-Deoxy-beta-D-gluc-4-enuronosyl-(1,3)-N-acetyl-D-galactosamine-4-; 4-deoxy-beta-D-gluc-4-enuronosyl-(1->3)-N-acetyl-D-galactosamine-4-sulfate 4-sulfohydrolase; chondro-4-sulfatase; chondroitin-4-sulfatase
4-Deoxy-beta-D-gluc-4-enuronosyl-(1,3)-N-acetyl-D-galactosamine-6-sulfate 6-sulfohydrolase (rxn02512): H2O + 4-Deoxy-beta-D-gluc-4-enuronosyl-(1,3)-N-acetyl-D-galactosamine 6-sulfate => Sulfate + H+ + 4-Deoxy-beta-D-gluc-4-enuronosyl-(1,3)-N-acetyl-D-galactosamine. EC 3.1.6.10; KEGG R03518; MetaCyc CHONDRO-6-SULFATASE-RXN; Rhea 10536, 10537, 10538, 10539; also called 4-Deoxy-beta-D-gluc-4-enuronosyl-(1,3)-N-acetyl-D-galactosamine-6-; 4-deoxy-beta-D-gluc-4-enuronosyl-(1->3)-N-acetyl-D-galactosamine-6-sulfate 6-sulfohydrolase; chondro-6-sulfatase; sulfate 6-sulfohydrolase
N,6-O-Disulfo-D-glucosamine 6-sulfohydrolase (rxn02301): H2O + N2,6-Disulfo-D-glucosamine => Sulfate + H+ + N-Sulfo-D-glucosamine. EC 3.1.6.11; KEGG R03216
disulfoglucosamine-6-sulfatase (rxn19571): H2O + N6-O-disulfo-D-glucosamine => Sulfate + H+ + N-sulfo-D-glucosamine. EC 3.1.6.11; MetaCyc DISULFOGLUCOSAMINE-6-SULFATASE-RXN; also called 2-N,6-O-disulfo-D-glucosamine 6-sulfohydrolase; 6,N-disulfoglucosamine 6-O-sulfohydrolase; N,6-O-disulfo-D-glucosamine 6-sulfohydrolase; N-sulfoglucosamine-6-sulfatase
chondroitinsulfatase (rxn17879): H2O + CHONDROITIN-4-SULFATE <=> Sulfate + H+ + Chondroitin-N-acetyl-galactosamines. EC 3.1.6.12; MetaCyc 3.1.6.12-RXN; also called N-acetyl-D-galactosamine-4-sulfate 4-sulfohydrolase; N-acetylgalactosamine 4-sulfate sulfohydrolase; N-acetylgalactosamine-4-sulfatase; acetylgalactosamine 4-sulfatase; not balanced as written (MI:C:-6/H:-6/O:-9/S:-1|CI:2)
chondroitinsulfatase (rxn17880): H2O + CHONDROITIN-4-SULFATE <=> Sulfate + H+ + Chondroitin-N-acetyl-galactosamines. EC 3.1.6.12; MetaCyc 3.1.6.12-RXN; also called N-acetyl-D-galactosamine-4-sulfate 4-sulfohydrolase; N-acetylgalactosamine 4-sulfate sulfohydrolase; N-acetylgalactosamine-4-sulfatase; acetylgalactosamine 4-sulfatase; not balanced as written (MI:C:-6/H:-6/O:-9/S:-1|CI:2); obsolete duplicate of rxn17879
iduronate-2-sulfate sulfatase (rxn17881): H2O + Heparan-sulfate-L-IdoA-2S <=> Sulfate + H+ + Heparan-sulfate-L-iduronate. EC 3.1.6.13; MetaCyc 3.1.6.13-RXN; also called 2-sulfo-L-iduronate 2-sulfatase; L-iduronate 2-sulfate sulfatase; L-iduronate-2-sulfate 2-sulfohydrolase; L-idurono sulfate sulfatase; not balanced as written (MI:H:1/O:-3/S:-1|CI:1)
iduronate-2-sulfate sulfatase (rxn17882): H2O + Heparan-sulfate-L-IdoA-2S <=> Sulfate + H+ + Heparan-sulfate-L-iduronate. EC 3.1.6.13; MetaCyc 3.1.6.13-RXN; also called 2-sulfo-L-iduronate 2-sulfatase; L-iduronate 2-sulfate sulfatase; L-iduronate-2-sulfate 2-sulfohydrolase; L-idurono sulfate sulfatase; not balanced as written (MI:H:1/O:-3/S:-1|CI:1); obsolete duplicate of rxn17881
iduronate-2-sulfate sulfatase (rxn21957): H2O + Dermatan-sulfate-L-IdoA2S <=> Sulfate + H+ + DERMATAN-L-IDURONATE. EC 3.1.6.13; MetaCyc RXN-11569; also called 2-sulfo-L-iduronate 2-sulfatase; L-iduronate 2-sulfate sulfatase; L-iduronate-2-sulfate 2-sulfohydrolase; L-idurono sulfate sulfatase
iduronate-2-sulfate sulfatase (rxn21958): H2O + Dermatan-sulfate-L-IdoA2S <=> Sulfate + H+ + DERMATAN-L-IDURONATE. EC 3.1.6.13; MetaCyc RXN-11569; also called 2-sulfo-L-iduronate 2-sulfatase; L-iduronate 2-sulfate sulfatase; L-iduronate-2-sulfate 2-sulfohydrolase; L-idurono sulfate sulfatase; obsolete duplicate of rxn21957
chondroitinsulfatase (rxn17883): H2O + Heparan-NAc-Glc-6S <=> Sulfate + H+ + Heparan-NAc-Glc. EC 3.1.6.14; MetaCyc 3.1.6.14-RXN; also called 2-acetamido-2-deoxy-D-glucose 6-sulfate sulfatase; N-acetyl-D-glucosamine-6-sulfate 6-sulfohydrolase; N-acetylglucosamine 6-sulfate sulfatase; N-acetylglucosamine-6-sulfatase
RXN-11570.c (rxn21959): H2O + Keratan-sulfate-NAcGlcN6S <=> Sulfate + H+ + Keratan-sulfate-NAcGlc. EC 3.1.6.14; MetaCyc RXN-11570
chondroitinsulfatase (rxn17884): H2O + Heparin-sulfo-NGlc-3S <=> Sulfate + H+ + Heparin-sulfo-NGlc. EC 3.1.6.15; MetaCyc 3.1.6.15-RXN; also called N-sulfo-3-sulfoglucosamine 3-sulfohydrolase; N-sulfoglucosamine-3-sulfatase
Monomethyl-sulfate sulfohydrolase (rxn00846): H2O + Methyl sulfate => Sulfate + H+ + Methanol. EC 3.1.6.16; KEGG R01145; MetaCyc MONOMETHYL-SULFATASE-RXN; Rhea 14221, 14222, 14223, 14224; also called monomethyl-sulfatase
D-lactate-2-sulfatase (rxn01055): H2O + (S)-2-O-Sulfolactate => Sulfate + H+ + L-Lactate. EC 3.1.6.17; MetaCyc D-LACTATE-2-SULFATASE-RXN; also called (R)-2-O-sulfolactate 2-sulfohydrolase; (S)-2-O-Sulfolactate 2-sulfohydrolase; (S)-2-O-sulfolactate 2-sulfohydrolase (incorrect stereochemistry)
(R)-2-O-sulfolactate 2-sulfohydrolase (rxn14257): H2O + (R)-2-O-Sulfolactate => Sulfate + H+ + D-Lactate. EC 3.1.6.17; KEGG R01448; Rhea 20337, 20338, 20339, 20340
glucuronate-2-sulfatase (rxn17885): H2O + Chondroitin-sulfate-GlcA2S <=> Sulfate + H+ + Chondroitin-D-glucuronates. EC 3.1.6.18; MetaCyc 3.1.6.18-RXN; also called glucurono-2-sulfatase; polysaccharide-2-O-sulfo-D-glucuronate 2-sulfohydrolase; not balanced as written (MI:C:-48/H:-72/N:-3/O:-40/R:-1/S:-1|CI:2)
glucuronate-2-sulfatase (rxn17886): H2O + Chondroitin-sulfate-GlcA2S <=> Sulfate + H+ + Chondroitin-D-glucuronates. EC 3.1.6.18; MetaCyc 3.1.6.18-RXN; also called glucurono-2-sulfatase; polysaccharide-2-O-sulfo-D-glucuronate 2-sulfohydrolase; not balanced as written (MI:C:-48/H:-72/N:-3/O:-40/R:-1/S:-1|CI:2); obsolete duplicate of rxn17885
glucuronate-2-sulfatase (rxn21960): H2O + Heparan-sulfate-GlcA2S <=> Sulfate + H+ + Heparan-sulfate-D-glucuronate. EC 3.1.6.18; MetaCyc RXN-11571; also called glucurono-2-sulfatase; polysaccharide-2-O-sulfo-D-glucuronate 2-sulfohydrolase
glucuronate-2-sulfatase (rxn21961): H2O + Heparan-sulfate-GlcA2S <=> Sulfate + H+ + Heparan-sulfate-D-glucuronate. EC 3.1.6.18; MetaCyc RXN-11571; also called glucurono-2-sulfatase; polysaccharide-2-O-sulfo-D-glucuronate 2-sulfohydrolase; obsolete duplicate of rxn21960
unnamed reaction (rxn40529): H2O + R-Secondary-Alkyl-Sulfate-Esters <=> Sulfate + H+ + Secondary-Alcohols. EC 3.1.6.19; MetaCyc RXN-14340
SoxB (rxn42821): H2O + SoxY-Thiocysteine-Sulfate <=> Sulfate + H+ + C15812. EC 3.1.6.20; MetaCyc RXN-11952; not balanced as written (MI:C:1/N:1/O:1|CI:-1)